C1y-C5a:*-*:C1x+C1y+O1a-C1b+C1c+O5a; C1z-C5a:O2x-*:C1b+C1y+O1a-C1b+C1c+O5a; O2x-O1a:C1z-*:C1x-C1b
KEGG reaction class RC00101 (atom-type changes at the reaction centre, the different atoms and the matched atoms)

## Substrate-product pairs
* L-Sorbose / 5-Dehydro-D-fructose

## Reactions
* L-Sorbose + NADP+ <=> 5-Dehydro-D-fructose + NADPH + H+ (R01694)
* L-Sorbose + Oxygen <=> 5-Dehydro-D-fructose + Hydrogen peroxide (R01695)
* L-Sorbose + Acceptor <=> 5-Dehydro-D-fructose + Reduced acceptor (R01696)
